Regulator: idelalisib
Type: chemical
Organism: Homo sapiens
Identifier: CHEBI:82701

Targets:
1. idelalisib (chemical) down-regulates PIK3CD by chemical inhibition. Other